Pathway: protoporphyrin-IX biosynthesis
Organism: Prochlorococcus marinus (strain SARG / CCMP1375 / SS120)

Class: Porphyrin-containing compound metabolism

Sub-pathway: 5-aminolevulinate from L-glutamyl-tRNA(Glu)
Step 1 of 2: Glutamyl-tRNA reductase, gene hemA (Pro_0841), UniProt Q7VCA1, EC 1.2.1.70
  (S)-4-amino-5-oxopentanoate + tRNA(Glu) + NADP(+) = L-glutamyl-tRNA(Glu) + NADPH + H(+) [RHEA:12344]
  Evidence for the pathway: by sequence model
Step 2 of 2: Glutamate-1-semialdehyde 2,1-aminomutase, gene hemL (Pro_0482), UniProt Q7VDA1, EC 5.4.3.8
  (S)-4-amino-5-oxopentanoate = 5-aminolevulinate [RHEA:14265]
  Cofactors: pyridoxal 5'-phosphate
  Location: Cytoplasm
  Evidence for the pathway: by sequence model

Sub-pathway: coproporphyrinogen-III from 5-aminolevulinate
Step 2 of 4: Porphobilinogen deaminase, gene hemC (Pro_0494), UniProt Q7VD89, EC 2.5.1.61
  4 porphobilinogen + H2O = hydroxymethylbilane + 4 NH4(+) [RHEA:13185]
  Cofactors: dipyrromethane
  Function: Tetrapolymerization of the monopyrrole PBG into the hydroxymethylbilane pre-uroporphyrinogen in several discrete steps.
  Evidence for the pathway: by sequence model
Step 4 of 4: Uroporphyrinogen decarboxylase, gene hemE (Pro_1079), UniProt Q7VBL3, EC 4.1.1.37
  uroporphyrinogen III + 4 H(+) = coproporphyrinogen III + 4 CO2 [RHEA:19865]
  Location: Cytoplasm
  Function: Catalyzes the decarboxylation of four acetate groups of uroporphyrinogen-III to yield coproporphyrinogen-III.
  Evidence for the pathway: by sequence model

Sub-pathway: protoporphyrinogen-IX from coproporphyrinogen-III (O2 route)
Step 1 of 1: Oxygen-dependent coproporphyrinogen-III oxidase, gene hemF (Pro_1737), UniProt Q7V9T7, EC 1.3.3.3
  coproporphyrinogen III + O2 + 2 H(+) = protoporphyrinogen IX + 2 CO2 + 2 H2O [RHEA:18257]
  Cofactors: a divalent metal cation
  Location: Cytoplasm
  Function: Involved in the heme and chlorophyll biosynthesis. Catalyzes the aerobic oxidative decarboxylation of propionate groups of rings A and B of coproporphyrinogen-III to yield the vinyl groups in protoporphyrinogen-IX.
  Evidence for the pathway: by sequence model
